MNXR160451: Omega-3 desaturase (18:2(9Z,12Z)/20:4(8Z,11Z,14Z,17Z))(PC sn-2)

Reaction: Phosphatidylcholine(18:2(9Z,12Z)/20:4(8Z,11Z,14Z,17Z)) + 2 Ferrocytochrome b5 + 2 NAD(+) + 2 H2O = Phosphatidylcholine(18:2(9Z,12Z)/20:3(8Z,11Z,14Z)) + 2 NADH + 2 Ferricytochrome b5 + O2
Not balanced or not checked.

The same reaction in each source database:
- BiGG PCW3DS_LNA_ETA_sn2_c (Omega-3 desaturase (18:2(9Z,12Z)/20:4(8Z,11Z,14Z,17Z))(PC sn-2)): 2 H2O H2O + 2 Nicotinamide adenine dinucleotide + 2 Ferrocytochrome b5 + Phosphatidylcholine(18:2(9Z,12Z)/20:4(8Z,11Z,14Z,17Z)) = 2 Nicotinamide adenine dinucleotide - reduced + O2 O2 + 2 Ferricytochrome b5 + Phosphatidylcholine(18:2(9Z,12Z)/20:3(8Z,11Z,14Z))
